# gelatinase A
EC 3.4.24.24
Class: Hydrolases > Acting on peptide bonds (peptidases) > Metalloendopeptidases
Also called: 72-kDa gelatinase; matrix metalloproteinase 2; type IV collagenase (ambiguous); 3/4 collagenase (obsolete); matrix metalloproteinase 5 (obsolete); 72 kDa gelatinase type A; collagenase IV (ambiguous); collagenase type IV (ambiguous); MMP 2; type IV collagen metalloproteinase (ambiguous); type IV collagenase/gelatinase (ambiguous)

## Reaction
* Cleavage of gelatin type I and collagen types IV, V, VII, X. Cleaves the collagen-like sequence Pro-Gln-Gly!Ile-Ala-Gly-Gln

## Comment
* A secreted endopeptidase in peptidase family M10 (interstitial collagenase family), but possessing an additional fibronectin-like domain

## Orthologs
* matrix metalloproteinase-2 (gelatinase A) (MMP2, K01398): human MMP2

## History
* EC 3.4.24.24 created 1992

## References
* Murphy G et al. Purification and characterization of a bone metalloproteinase that degrades gelatin and types IV and V collagen. Biochim Biophys Acta 831:49-58 (1985) PMID:2994741
* Collier IE et al. H-ras oncogene-transformed human bronchial epithelial cells (TBE-1) secrete a single metalloprotease capable of degrading basement membrane collagen. J Biol Chem 263:6579-87 (1988) PMID:2834383
* Okada Y et al. Matrix metalloproteinase 2 from human rheumatoid synovial fibroblasts. Purification and activation of the precursor and enzymic properties. Eur J Biochem 194:721-30 (1990) PMID:2269296
